A KEGG ortholog group

Functional classification:
* KEGG Orthology (KO) > Brite Hierarchies > Viral protein families > Viral proteins
* Viral proteins > dsDNA viruses > Autographa californica nuclear polyhedrosis virus

The ortholog described above: Baculoviridae DNA primase
KEGG ortholog K21241
Symbol: LEF-1
EC: 2.7.7.-

References:
* Mikhailov VS and Rohrmann GF. Baculovirus replication factor LEF-1 is a DNA primase. J Virol 76:2287-97 (2002) PMID:11836407
